Phenformin
Rattus norvegicus, Comparative Toxicogenomics Database, MeSH D010629

Phenformin results in decreased expression of mRNA:
- A2m, Abcg2, Abra, Acaca, Ackr3, Acly, Acsl3, Actg1, Adamts1, Afmid, Akr1b8-ps2, Alas2, Alox15, Angptl8, Ankh, Anlnl1, Ano5, Aph1b, Apoa4, Apold1, Ar, Arhgap11a, Aspm, Aspn, Atf3, Aurkb, Bhlhe40, Btg2, Bub1, Ca5b, Ccdc141, Ccl2, Ccn2, Ccna2, Ccnb1, Ccne2, Cd226, Cdc20, Cdk1, Cdkn1a, Cdkn3, Cemip2, Cenpe, Cenpf, Ces4a, Chka, Cish, Ckap2, Cks2, Clec1a, Clec1b, Cry1, Csad, Csrp1, Cxcl1, Cxcl10, Cyp17a1, Cyp2c12, Cyp7a1, Dcn, Ddit4, Depdc1, Diaph3, Dio1, Dmxl2, Dusp1, Ect2, Edem1, Edil3, Egr1, Ell2, Elovl6, Erich5, Errfi1, Esco2, F2rl2, F3, Fabp5, Fam111a, Fam149a, Sack1d, Fasn, Fmo2, Fos, Foxa1, Foxa2, Foxo3, Fpr1, Fras1, G6pc1, Gadd45g, Gbe1, Gck, Gimd1, Gp5, Gprin3, Gypa, H2ac4, H2ax, H3c10, H3c15, Hamp, Hbb-b1, Hbb-bs, Hhex, Hist1h2af, Hlf, Hmgcr, Hmmr, Hsp90aa1, Hspa4l, Ier2, Igf2bp3, Igfals, Igfbp5, Inha, Inhba, Insig1, Ip6k2, Irf2bp2, Irf2bpl, Irs2, Jun, Junb, Kif11, Kif20a, Kif20b, Kif23, Knl1, Lgals5, Lgsn, Lipo1, Lpin1, Lum, Lurap1l, Lynx1, Mastl, Mest, Mfap4, Mfsd2a, Mgat4b, Mgp, MIR466F-2, Mki67, Mknk2, Mlxipl, Mst1r, Mtss1, Myc, Ncapg (PMID 31324951)
- Ndc80, Nfkbia, Ngef, Noct, Nr4a1, Nr4a2, Nr4a3, Nuf2, Nusap1, Omd, Opcml, Osbpl3, Osgin1, Otud1, Paqr9, Pbk, Pclaf, Pdlim1, Pdlim3, Per1, Per2, Pf4, Pfkfb1, Phtf1, Pi15, Pik3r1, Pklr, Plin2, Plk1, Plppr1, Pnpla3, Por, Potef-ps1, Ppard, Ppp1r15a, Ppp1r3b, Prc1, Prim1, Prrg4, Ptk6, Rapgef5, Rcan1, Rdh5, Rgs2, Rp1, Rrm2, RT1-A, Scarna15, Scd, Sdc4, Serpine1, Sik1, Slc10a2, Slc10a5, Slc13a2, Slc17a9, Slc22a23, Slc25a23, Slc2a5, Slc34a2, Slc35c2, Slc38a2, Slc4a1, Socs2, Srebf1, Stac3, Stmn1, Thrsp, Tk1, Tkfc, Tmem37, Tnfaip3, Tnfsf13, Tob2, Top2a, Tp53inp1, Tppp, Tpx2, Tsc22d3, Tsku, Tspan4, Ttk, Tubb1, Tubb2a, Ube2c, Usp2, Vgll4, Wee1, Ypel2, Zbtb16, Zfp354a, Zfp36 (PMID 31324951)

Phenformin results in increased expression of mRNA:
- Abcb4, Abcc3, Abcd2, Abcg5, Abcg8, Acmsd, Adh4, Adh6, Agxt, Aldh1a1, Aldh1a7, Amacr, Amdhd1, Amy2a3, Apcdd1, Aplnr, Apoc4, Apof, Aqp7, Aqp9, Arrdc4, Asl, Bex1, Ca5a, Ccdc38, Ccdc77, Ccnd1, Cd274, Cd5l, Cd63, Cd74, Ces2c, Cpne8, Cpt1a, Crat, Crot, Cryl1, Cxcr4, Cyp2b1, Cyp2c24, Cyp2e1, Cyp3a18, Cyp4a1, Cyp4a2, Cyp8b1, Dbp, Ddhd1, Decr1, Dmbt1, Ech1, Eci1, Elovl2, Esm1, Fam117b, Fmo5, Gbp1, Gbp1-ps1, Gk, Gnmt, Got1, Gpa33, Gpam, Gpat3, Gpd2, Gpnmb, Gpt, Gstm2, Gstm4, Gstm7, Gstz1, Hsd17b2, Hykk, Ifgga4l, Ifi47, Ifitm3, Igfbp2, Il1r1, Il33, Inhbe, Inmt, Insig2, Kcna2, Kcnj5, Krt18, Lbp, Loxl4, Lpar6, Ly6c, Mbnl3, Mir15b, MIR1969, Mir29b2, Mir325, Mir505, MIR6364, Mirlet7c-1, Mt1a, Mt1f, Mt2-ps1, Mt2, Mx2, Myh7, Myoc, Myom2, Ncf1, Nppa, Npr3, Nqo1, Nr1d1, Nr1d2, Oaf, Oat, Olr906, P2rx7, P2ry2, Pbld1, Pbld2, Pbsn, Pde4b, Pdk4, Pdzrn3, Penk, Pex11a, Pex16, Pla2g12a, Ppcs, Ppm1k, Prox1, Psmb8, Ptpn3, Pum3-ps3, Rab30, Reg3g, RGD1309362, RNU2-10, Sbk1, Sdr42e1, Sds, Serpina7, Slc13a3, Slc16a10, Slc1a2, Slc1a4, Slc22a5, Slc25a47, Slc27a1, Slc2a12, Slc4a4, Slc6a6, Smco1 (PMID 31324951)
- Snai2, Sntb1, Spink1, Stat3, Stxbp6, Tbx3, Tcap, Tex36, Thbs1, Tm7sf2, Cdc50b, Tmod4, Tnfaip2, Trim24, Trim50, Txnip, Ucp3, Ugt2a3, Ugt2b1, Ugt2b34l1, Upp2, Usp18, Vnn1, Xiap, Znf750 (PMID 31324951)

Phenformin affects the expression of mRNA:
- Angptl4, Ccnb2, Gpx2-ps2, Npy (PMID 31324951)

Phenformin results in decreased expression of protein:
- Ugdh (PMID 4270849)

Interactions in context:
- LEPR gene mutant form results in increased susceptibility to Phenformin (PMID 29743445)

Effects on cell and tissue processes:
- [LEPR gene mutant form results in increased susceptibility to Phenformin] which results in increased positive regulation of mitochondrial membrane permeability, in Mitochondria, Liver (PMID 29743445)
- Phenformin results in decreased positive regulation of mitochondrial membrane potential, in Mitochondria, Liver (PMID 29743445)
